Cranberry Extract Standardized for Proanthocyanidins Promotes the Immune Response of Caenorhabditis elegans to Vibrio cholerae through the p38 MAPK Pathway and HSF-1.
Cranberry Extract Standardized for Proanthocyanidins Promotes the Immune Response of Caenorhabditis elegans to Vibrio cholerae through the p38 MAPK Pathway and HSF-1. Jessica Dinh, et al. PLoS One. 2014;9(7):e103290. PMC4111578, F6

WCESP can stimulate the innate immunity by activating the p38 MAPK signaling pathway and by suppressing the IIS pathway which leads to an increase in HSF-1 activity.

Text mining of the figure suggests these Homo sapiens genes: MAPK12, MAPK11, MAPK10, MAPK14, MAPK8, MAPK1, MAPK9, MAPK13, SCGB1D4, NR5A1, MAPK3
